Glyphosate (cpd01175) in ModelSEED biochemistry

formula C3H6NO5P, charge -2, mass 166.0; SMILES O=C([O-])C[NH2+]CP(=O)([O-])[O-]; InChIKey XDDAORKBJWWYJS-UHFFFAOYSA-L

Synonyms: N-(phosphonomethyl)glycine; Roundup; Roundup (TN)

KEGG C01705; MetaCyc CPD0-1308; ChEBI 133673

Consumed in:
- H2O + O2 + Glyphosate => H2O2 + Glyoxalate + AMPA (rxn42586, EC 1.4.3.19)
- O2 + 2 Glyphosate => 2 Glyoxalate + 2 AMPA (rxn44737, EC 1.5.3.23)
- ATP + H+ + Glyphosate => Adenine + alpha-D-ribose-1-[N-(phosphonomethyl)glycine] 5-triphosphate (rxn44750)